Curated chemical-gene interactions, Comparative Toxicogenomics Database
Organism: Homo sapiens

The compound results in decreased activity of protein:
- CYP1A1, CYP1B1 (PMID 21482471)

Interactions in context:
- CYP1A1 protein affects the metabolism of the compound (PMID 19666078)
- [CYP1A1 protein affects the metabolism of the compound] which results in increased chemical synthesis of 6-hydroxyluteolin (PMID 19666078)
- CYP1A2 protein affects the metabolism of the compound (PMID 19666078)
- CYP1B1 protein affects the metabolism of the compound (PMID 19666078)
- [CYP1B1 protein affects the metabolism of the compound] which results in increased chemical synthesis of 6-hydroxyluteolin (PMID 19666078)

Compound: scutellarein (MeSH C458179)
